CD4+ T cell Differentiation (SBML model, repository KevinJChen/cellcollective)

Publication: PMID 22871178

The model includes 38 components and 96 biochemical interactions that regulate the differentiation process of major T cell subtypes, i.e., Th1, Th2, Th17 and iTreg cells. Individual components of the model represent lineage-specifying transcription factors (Tbet, GATA3, RORγt, and Foxp3), STAT proteins, cytokines, their receptors, and other signaling molecules. The extracellular environment is represented in the model by eight cytokines and a (generic) TCR ligand known to play a role in T cell differentiation. PMID: 22871178

Compartments: extracellular; cytosol

Species
- IL23: symbol S_5; in extracellular; fixed. IL23A interleukin 23 subunit alpha [ Homo sapiens (human) ] UniProt ID: Q9NPF7 Gene Name: IL23A NCBI Gene ID: 51561
- IL4_e: symbol S_9; in extracellular; fixed. Interleukin 4 [Homo sapiens (human)] UniProt ID: P05112 Gene Name: IL4 NCBI Gene ID: 3565
- IL18: symbol S_12; in extracellular; fixed. Interleukin 18 [Homo sapiens(human)]
- IL27: symbol S_17; in extracellular; fixed. IL27 interleukin 27 [ Homo sapiens (human) ] UniProt ID: Q8NEV9 Gene Name: IL27 NCBI Gene ID: 246778
- TGFb: symbol S_23; in extracellular; fixed. TGFB1 transforming growth factor beta 1 [ Homo sapiens (human) ] UniProt ID: P01137 Gene Name: TGFB1 NCBI Gene ID: 7040
- TCR: symbol S_25; in extracellular; fixed. TRA T cell receptor alpha locus [ Homo sapiens (human) ] Gene Name: TRA NCBI Gene ID: 6955
- IL6_e: symbol S_32; in extracellular; fixed. Interleukin 6 (interferon, beta 2) [Homo sapiens(human)] UniProt ID: P05231 Gene Name: IL6 Gene ID: 3569
- IL12: symbol S_34; in extracellular; fixed. Interleukin 12. Generally produced by monocytes and dendritic cells (promotes development of Th1 cells) Interleukin 12A [Homo sapiens
- IFNg_e: symbol S_37; in extracellular; fixed. Interferon, gamma [Homo sapiens(human)] UniProt Accession ID: P01579 Gene Name: IFNG NCBI Gene ID: 3458
- NFkB: symbol S_1; in cytosol; initial 0; levels 0-1. Nuclear factor of kappa light polypeptide gene enhancer in B-cells 1 [Homo sapiens(human)] UniProt Accession ID: P19838
- IL6: symbol S_2; in cytosol; initial 0; levels 0-1. Interleukin 6 (interferon, beta 2) [Homo sapiens(human)]
- RORgt: symbol S_3; in cytosol; initial 0; levels 0-1. RAR-related orphan receptor C [Homo sapiens (human)]
- IL23R: symbol S_4; in cytosol; initial 0; levels 0-1. Interleukin 23receptor [Homo sapiens (human)]
- IFNg: symbol S_6; in cytosol; initial 0; levels 0-1. Interferon, gamma [Homo sapiens(human)] UniProt Accession ID: P01579 Gene
- IL21R: symbol S_7; in cytosol; initial 0; levels 0-1
- IFNgR: symbol S_8; in cytosol; initial 0; levels 0-1. interferon gamma receptor 1 [Homo sapiens
- STAT3: symbol S_10; in cytosol; initial 0; levels 0-1. signal transducer and activator of transcription 3 (acute-phase response factor) (STAT3) UniProt Accession ID: P40763 Gene Name: STAT3 Gene ID: 6774 signal tra
- IL4: symbol S_11; in cytosol; initial 0; levels 0-1. Interleukin 4 [Homo sapiens (human)]
- IL18R: symbol S_13; in cytosol; initial 0; levels 0-1. Interleukin 18receptor 1 [Homo sapiens (human)]
- IL2R: symbol S_14; in cytosol; initial 0; levels 0-1. Interleukin 2 receptor [Homo sapiens (human)]
- IL21: symbol S_15; in cytosol; initial 0; levels 0-1
- IL4R: symbol S_16; in cytosol; initial 0; levels 0-1. Interleukin 4 receptor [Homo sapiens (human)] UniProt ID: P24394
- STAT4: symbol S_18; in cytosol; initial 0; levels 0-1. Signal transducer and activator of transcription 4 [Homo sapiens(human)]
- TGFbR: symbol S_19; in cytosol; initial 0; levels 0-1. Transforming growth factor, beta receptor 1 [Homo sapiens (human)]
- Jak1: symbol S_20; in cytosol; initial 0; levels 0-1. Janus kinase 1
- STAT1: symbol S_21; in cytosol; initial 0; levels 0-1. Signal transducer and activator of transcription 1 Uniport ID: P42224 Gene Name: STAT1
- NFAT: symbol S_22; in cytosol; initial 0; levels 0-1. Nuclear factor of activated T-cells 5, tonicity-responsive [Homo sapiens (human)]
- GATA3: symbol S_24; in cytosol; initial 0; levels 0-1. GATA binding protein 3 [Homo sapiens(human)] UniProt Accession ID: P23771
- Tbet: symbol S_26; in cytosol; initial 0; levels 0-1. T-box expressed in T cells T-box 21 (TBX21) UniProt Accession ID: Q9UL17
- IRAK: symbol S_27; in cytosol; initial 0; levels 0-1. Interleukin-1 receptor-associated kinase 1 [Homo sapiens (human)]
- STAT5: symbol S_28; in cytosol; initial 0; levels 0-1. Signal transducer and activator of transcription 5 Gene Name: STAT5 Gene ID: 100135887 The term "stat5" is typically inclusive of the two
- Foxp3: symbol S_29; in cytosol; initial 0; levels 0-1. Forkhead box P3 [Homo sapiens (human)]
- IL2: symbol S_30; in cytosol; initial 0; levels 0-1. Interleukin 2 [Homo sapiens (human)]
- IL17: symbol S_31; in cytosol; initial 0; levels 0-1. Interleukin 17A [Homo sapiens(human)]
- IL12R: symbol S_33; in cytosol; initial 0; levels 0-1. Interleukin 12 receptor, beta 1 [Homo sapiens(human)]
- STAT6: symbol S_35; in cytosol; initial 0; levels 0-1. Signal transducer and activator of transcription 6, interleukin-4 induced [Homo sapiens(human)]
- SOCS1: symbol S_36; in cytosol; initial 0; levels 0-1. Suppressor of cytokine signaling 1 Uniprot ID: O15524 Gene Name: SOCS1
- IL6R: symbol S_38; in cytosol; initial 0; levels 0-1. Interleukin 6 receptor [Homo sapiens(human)]

Logical rules
- NFkB: level 1 if S_27 = 1 and not (S_29 = 1); otherwise 0
   inputs: IRAK (activates), Foxp3 (inhibits)
- IL6: level 1 if S_3 = 1; otherwise 0
   inputs: RORgt (activates)
   IL6 is activated by RORgt.
- RORgt: level 1 if S_19 = 1 and (S_10 = 1 and S_7 = 1 or S_10 = 1 and S_38 = 1) and not (S_24 = 1 or S_26 = 1 or S_29 = 1); otherwise 0
   inputs: Tbet (inhibits), STAT3 (activates), IL6R (activates), Foxp3 (inhibits), TGFbR (activates), GATA3 (inhibits), IL21R (activates)
   RORgt is activated by TGFR in the presence of IL6- or IL21-activated STAT3, and inhibited by Tbet, GATA3, or Foxp3.
- IL23R: level 1 if S_5 = 1 and S_10 = 1 and not (S_26 = 1) or S_10 = 1; otherwise 0
   inputs: Tbet (inhibits), STAT3 (activates), IL23 (activates)
   IL23 receptor is activated by IL23, and inhibited by T-bet.
- IFNg: level 1 if S_18 = 1 and S_1 = 1 and S_22 = 1 and not (S_10 = 1 or S_35 = 1) or S_1 = 1 or S_26 = 1 and not (S_10 = 1); otherwise 0
   inputs: NFAT (activates), STAT3 (inhibits), Tbet (activates), STAT6 (inhibits), STAT4 (activates), NFkB (activates)
   IFNg is produced by CD4+ T cells as a result of activation by Tbet (when NFAT is active) or STAT4 (when NFkB and NFAT are active). It is inhibited by STAT3 or STAT6. STAT6 is only dominant over STAT4.
- IL21R: level 1 if S_15 = 1; otherwise 0
   inputs: IL21 (activates)
   IL21R is activated by IL21.
- IFNgR: level 1 if S_6 = 1 and S_22 = 1 or S_37 = 1 and S_22 = 1; otherwise 0
   inputs: NFAT (activates), IFNg_e (activates), IFNg (activates)
   IFNg receptor is activated by IFNg.
- STAT3: level 1 if S_7 = 1 or S_4 = 1 or S_38 = 1; otherwise 0
   inputs: IL6R (activates), IL23R (activates), IL21R (activates)
   STAT3 is activated by IL23R or IL6R or IL21R.
- IL4: level 1 if S_24 = 1 and S_22 = 1 and not (S_21 = 1); otherwise 0
   inputs: NFAT (activates), STAT1 (inhibits), GATA3 (activates)
   IL4 is activated by GATA3 and NFAT, and inihibited by STAT1.
- IL18R: level 1 if S_12 = 1 and S_34 = 1 and not (S_35 = 1); otherwise 0
   inputs: IL18 (activates), STAT6 (inhibits), IL12 (activates)
   IL18R is activated by IL18 and IL12, and inhibited by STAT6
- IL2R: level 1 if S_30 = 1 and S_22 = 1; otherwise 0
   inputs: NFAT (activates), IL2 (activates)
   IL2R is activated when ILRalpha is expressed (via NFAT), and the receptor is bound to its ligand, IL2. (Other subunits of the receptor are assumed to be expressed)
- IL21: level 1 if S_10 = 1 and S_22 = 1; otherwise 0
   inputs: NFAT (activates), STAT3 (activates)
   IL21 is upregulated by STAT3.
- IL4R: level 1 if S_9 = 1 or S_11 = 1 and not (S_36 = 1); otherwise 0
   inputs: SOCS1 (inhibits), IL4_e (activates), IL4 (activates)
   IL4 receptor is activated by IL4, and inhibited by SOCS1.
- STAT4: level 1 if S_33 = 1 and S_34 = 1 and not (S_24 = 1); otherwise 0
   inputs: IL12R (activates), GATA3 (inhibits), IL12 (activates)
   IL12R activates whereas GATA3 inhibits STAT4.
- TGFbR: level 1 if S_23 = 1 and S_22 = 1; otherwise 0
   inputs: NFAT (activates), TGFb (activates)
   TGF beta receptor is activated by TGFb. [2]
- Jak1: level 1 if S_8 = 1 and not (S_36 = 1); otherwise 0
   inputs: SOCS1 (inhibits), IFNgR (activates)
   Jak1 is activated by IFNgR1.
- STAT1: level 1 if S_17 = 1 and S_22 = 1 or S_20 = 1; otherwise 0
   inputs: NFAT (activates), Jak1 (activates), IL27 (activates)
   STAT1 is activated by IFNgR OR IFNbR.
- NFAT: level 1 if S_25 = 1 and not (S_29 = 1); otherwise 0
   inputs: TCR (activates), Foxp3 (inhibits)
   TCR activates, and Foxp3 inhibits NFAT.
- GATA3: level 1 if S_35 = 1 and S_22 = 1 and not (S_23 = 1 or S_29 = 1 or S_26 = 1 or S_3 = 1) or S_24 = 1 and not (S_26 = 1) or S_28 = 1 and not (S_23 = 1 or S_29 = 1 or S_26 = 1 or S_3 = 1); otherwise 0
   inputs: NFAT (activates), Tbet (inhibits), TGFb (inhibits), STAT5 (activates), STAT6 (activates), Foxp3 (inhibits), GATA3 (activates), RORgt (inhibits)
   GATA3 is activated by STAT6 (and NFAT) or STAT5 or GATA3. GATA3 is inhibited by T-bet, RORgt, TGFb, or Foxp3.
- Tbet: level 1 if S_21 = 1 and not (S_29 = 1 or S_3 = 1) or S_26 = 1 and not (S_34 = 1) and not (S_6 = 1) and not (S_29 = 1 or S_3 = 1) or S_18 = 1 and not (S_29 = 1 or S_3 = 1); otherwise 0
   inputs: STAT1 (activates), Tbet (activates), STAT4 (activates), Foxp3 (inhibits), IL12 (inhibits), RORgt (inhibits), IFNg (inhibits)
   Tbet is activated by STAT1 or Tbet. GATA3 inhibits Tbet.
- IRAK: level 1 if S_13 = 1; otherwise 0
   inputs: IL18R (activates)
   IRAK is activated by IL18R
- STAT5: level 1 if S_14 = 1; otherwise 0
   inputs: IL2R (activates)
   IL2R activates STAT5.
- Foxp3: level 1 if S_28 = 1 and not (S_38 = 1 and S_10 = 1 or S_24 = 1 or S_7 = 1) or S_19 = 1 and not (S_38 = 1 and S_10 = 1 or S_24 = 1 or S_7 = 1); otherwise 0
   inputs: STAT3 (activates), STAT5 (activates), IL6R (inhibits), TGFbR (activates), GATA3 (inhibits), IL21R (inhibits)
   Foxp3 is activate by STAT5, TGFbR, or Foxp3. It is inhibited by IL21R, IL6R (via STAT3), or GATA3. (Negative regulation is dominant over positive regulation)
- IL2: level 1 if S_22 = 1 and S_1 = 1 and not (S_26 = 1); otherwise 0
   inputs: NFAT (activates), Tbet (inhibits), NFkB (activates)
   NFAT and NFkB cooperatively activate IL2.
- IL17: level 1 if S_10 = 1 and S_31 = 1 and S_4 = 1 and not (S_21 = 1 or S_28 = 1) or S_3 = 1 and not (S_21 = 1); otherwise 0
   inputs: STAT1 (inhibits), STAT3 (activates), IL17 (activates), STAT5 (inhibits), IL23R (activates), RORgt (activates)
   ROR gamma t or IL23-activated STAT3 directly regulate TH-17 differentiation. Il17 is inhibited by STAT5, which is dominant over STAT3.
- IL12R: level 1 if S_34 = 1 and S_22 = 1 or S_26 = 1 or S_18 = 1 and not (S_24 = 1) or S_25 = 1 and not (S_24 = 1); otherwise 0
   inputs: NFAT (activates), Tbet (activates), STAT4 (activates), TCR (activates), GATA3 (inhibits), IL12 (activates)
   IL12 receptor is activated by IL12.
- STAT6: level 1 if S_16 = 1 and not (S_36 = 1 or S_6 = 1); otherwise 0
   inputs: SOCS1 (inhibits), IL4R (activates), IFNg (inhibits)
   STAT6 is activated by IL4, and inhibited by SOCS1 or IFNg.
- SOCS1: level 1 if S_21 = 1 or S_26 = 1; otherwise 0
   inputs: STAT1 (activates), Tbet (activates)
   STAT1 or Tbet can activate SOCS1
- IL6R: level 1 if S_32 = 1 or S_2 = 1; otherwise 0
   inputs: IL6 (activates), IL6_e (activates)
   IL6 receptor is activated by IL6 [1,2]